Reactions recorded in HMDB (Homo sapiens)

2-[4,6-dihydroxy-2-methoxy-3-(3-methylbut-2-en-1-yl)phenyl]-6,7-dihydroxy-2,3-dihydro-1-benzofuran-3-one = 6-({2-[4,6-dihydroxy-2-methoxy-3-(3-methylbut-2-en-1-yl)phenyl]-7-hydroxy-3-oxo-2,3-dihydro-1-benzofuran-6-yl}oxy)-3,4,5-trihydroxyoxane-2-carboxylic acid
2-[4,6-dihydroxy-2-methoxy-3-(3-methylbut-2-en-1-yl)phenyl]-6,7-dihydroxy-2,3-dihydro-1-benzofuran-3-one = 6-[2-(6,7-dihydroxy-3-oxo-2,3-dihydro-1-benzofuran-2-yl)-5-hydroxy-3-methoxy-4-(3-methylbut-2-en-1-yl)phenoxy]-3,4,5-trihydroxyoxane-2-carboxylic acid
2-[4,6-dihydroxy-2-methoxy-3-(3-methylbut-2-en-1-yl)phenyl]-6,7-dihydroxy-2,3-dihydro-1-benzofuran-3-one = 6-[4-(6,7-dihydroxy-3-oxo-2,3-dihydro-1-benzofuran-2-yl)-5-hydroxy-3-methoxy-2-(3-methylbut-2-en-1-yl)phenoxy]-3,4,5-trihydroxyoxane-2-carboxylic acid
2-[4,6-dihydroxy-2-methoxy-3-(3-methylbut-2-en-1-yl)phenyl]-4,6-dihydroxy-2,3-dihydro-1-benzofuran-3-one = 6-({2-[4,6-dihydroxy-2-methoxy-3-(3-methylbut-2-en-1-yl)phenyl]-6-hydroxy-3-oxo-2,3-dihydro-1-benzofuran-4-yl}oxy)-3,4,5-trihydroxyoxane-2-carboxylic acid
2-[4,6-dihydroxy-2-methoxy-3-(3-methylbut-2-en-1-yl)phenyl]-4,6-dihydroxy-2,3-dihydro-1-benzofuran-3-one = 6-({2-[4,6-dihydroxy-2-methoxy-3-(3-methylbut-2-en-1-yl)phenyl]-4-hydroxy-3-oxo-2,3-dihydro-1-benzofuran-6-yl}oxy)-3,4,5-trihydroxyoxane-2-carboxylic acid
2-[4,6-dihydroxy-2-methoxy-3-(3-methylbut-2-en-1-yl)phenyl]-4,6-dihydroxy-2,3-dihydro-1-benzofuran-3-one = 6-[2-(4,6-dihydroxy-3-oxo-2,3-dihydro-1-benzofuran-2-yl)-5-hydroxy-3-methoxy-4-(3-methylbut-2-en-1-yl)phenoxy]-3,4,5-trihydroxyoxane-2-carboxylic acid
2-[4,6-dihydroxy-2-methoxy-3-(3-methylbut-2-en-1-yl)phenyl]-4,6-dihydroxy-2,3-dihydro-1-benzofuran-3-one = 6-[4-(4,6-dihydroxy-3-oxo-2,3-dihydro-1-benzofuran-2-yl)-5-hydroxy-3-methoxy-2-(3-methylbut-2-en-1-yl)phenoxy]-3,4,5-trihydroxyoxane-2-carboxylic acid
6,7-dihydroxy-3-(7-hydroxy-5-methoxy-2,2-dimethyl-3,4-dihydro-2H-1-benzopyran-6-yl)-4H-chromen-4-one = 3,4,5-trihydroxy-6-{[7-hydroxy-3-(7-hydroxy-5-methoxy-2,2-dimethyl-3,4-dihydro-2H-1-benzopyran-6-yl)-4-oxo-4H-chromen-6-yl]oxy}oxane-2-carboxylic acid
6,7-dihydroxy-3-(7-hydroxy-5-methoxy-2,2-dimethyl-3,4-dihydro-2H-1-benzopyran-6-yl)-4H-chromen-4-one = 3,4,5-trihydroxy-6-{[6-hydroxy-3-(7-hydroxy-5-methoxy-2,2-dimethyl-3,4-dihydro-2H-1-benzopyran-6-yl)-4-oxo-4H-chromen-7-yl]oxy}oxane-2-carboxylic acid
6,7-dihydroxy-3-(7-hydroxy-5-methoxy-2,2-dimethyl-3,4-dihydro-2H-1-benzopyran-6-yl)-4H-chromen-4-one = 6-{[6-(6,7-dihydroxy-4-oxo-4H-chromen-3-yl)-5-methoxy-2,2-dimethyl-3,4-dihydro-2H-1-benzopyran-7-yl]oxy}-3,4,5-trihydroxyoxane-2-carboxylic acid
3-(5,7-dihydroxy-2,2-dimethyl-3,4-dihydro-2H-1-benzopyran-6-yl)-7-hydroxy-4H-chromen-4-one = 3,4,5-trihydroxy-6-{[5-hydroxy-6-(7-hydroxy-4-oxo-4H-chromen-3-yl)-2,2-dimethyl-3,4-dihydro-2H-1-benzopyran-7-yl]oxy}oxane-2-carboxylic acid
3-(5,7-dihydroxy-2,2-dimethyl-3,4-dihydro-2H-1-benzopyran-6-yl)-7-hydroxy-4H-chromen-4-one = 3,4,5-trihydroxy-6-{[7-hydroxy-6-(7-hydroxy-4-oxo-4H-chromen-3-yl)-2,2-dimethyl-3,4-dihydro-2H-1-benzopyran-5-yl]oxy}oxane-2-carboxylic acid
3-(3,7-dihydroxy-5-methoxy-2,2-dimethyl-3,4-dihydro-2H-1-benzopyran-6-yl)-7-hydroxy-4H-chromen-4-one = 6-{[3-(3,7-dihydroxy-5-methoxy-2,2-dimethyl-3,4-dihydro-2H-1-benzopyran-6-yl)-4-oxo-4H-chromen-7-yl]oxy}-3,4,5-trihydroxyoxane-2-carboxylic acid
3-(3,7-dihydroxy-5-methoxy-2,2-dimethyl-3,4-dihydro-2H-1-benzopyran-6-yl)-7-hydroxy-4H-chromen-4-one = 3,4,5-trihydroxy-6-{[3-hydroxy-6-(7-hydroxy-4-oxo-4H-chromen-3-yl)-5-methoxy-2,2-dimethyl-3,4-dihydro-2H-1-benzopyran-7-yl]oxy}oxane-2-carboxylic acid
7,8-dihydroxy-3-(7-hydroxy-5-methoxy-2,2-dimethyl-3,4-dihydro-2H-1-benzopyran-6-yl)-4H-chromen-4-one = 3,4,5-trihydroxy-6-{[7-hydroxy-3-(7-hydroxy-5-methoxy-2,2-dimethyl-3,4-dihydro-2H-1-benzopyran-6-yl)-4-oxo-4H-chromen-8-yl]oxy}oxane-2-carboxylic acid
7,8-dihydroxy-3-(7-hydroxy-5-methoxy-2,2-dimethyl-3,4-dihydro-2H-1-benzopyran-6-yl)-4H-chromen-4-one = 3,4,5-trihydroxy-6-{[8-hydroxy-3-(7-hydroxy-5-methoxy-2,2-dimethyl-3,4-dihydro-2H-1-benzopyran-6-yl)-4-oxo-4H-chromen-7-yl]oxy}oxane-2-carboxylic acid
7,8-dihydroxy-3-(7-hydroxy-5-methoxy-2,2-dimethyl-3,4-dihydro-2H-1-benzopyran-6-yl)-4H-chromen-4-one = 6-{[6-(7,8-dihydroxy-4-oxo-4H-chromen-3-yl)-5-methoxy-2,2-dimethyl-3,4-dihydro-2H-1-benzopyran-7-yl]oxy}-3,4,5-trihydroxyoxane-2-carboxylic acid
5,7-dihydroxy-3-(7-hydroxy-5-methoxy-2,2-dimethyl-3,4-dihydro-2H-1-benzopyran-6-yl)-4H-chromen-4-one = 3,4,5-trihydroxy-6-{[7-hydroxy-3-(7-hydroxy-5-methoxy-2,2-dimethyl-3,4-dihydro-2H-1-benzopyran-6-yl)-4-oxo-4H-chromen-5-yl]oxy}oxane-2-carboxylic acid
5,7-dihydroxy-3-(7-hydroxy-5-methoxy-2,2-dimethyl-3,4-dihydro-2H-1-benzopyran-6-yl)-4H-chromen-4-one = 3,4,5-trihydroxy-6-{[5-hydroxy-3-(7-hydroxy-5-methoxy-2,2-dimethyl-3,4-dihydro-2H-1-benzopyran-6-yl)-4-oxo-4H-chromen-7-yl]oxy}oxane-2-carboxylic acid
5,7-dihydroxy-3-(7-hydroxy-5-methoxy-2,2-dimethyl-3,4-dihydro-2H-1-benzopyran-6-yl)-4H-chromen-4-one = 6-{[6-(5,7-dihydroxy-4-oxo-4H-chromen-3-yl)-5-methoxy-2,2-dimethyl-3,4-dihydro-2H-1-benzopyran-7-yl]oxy}-3,4,5-trihydroxyoxane-2-carboxylic acid
7-hydroxy-3-[7-hydroxy-2-(hydroxymethyl)-5-methoxy-2-methyl-3,4-dihydro-2H-1-benzopyran-6-yl]-4H-chromen-4-one = 3,4,5-trihydroxy-6-({3-[7-hydroxy-2-(hydroxymethyl)-5-methoxy-2-methyl-3,4-dihydro-2H-1-benzopyran-6-yl]-4-oxo-4H-chromen-7-yl}oxy)oxane-2-carboxylic acid
7-hydroxy-3-[7-hydroxy-2-(hydroxymethyl)-5-methoxy-2-methyl-3,4-dihydro-2H-1-benzopyran-6-yl]-4H-chromen-4-one = 3,4,5-trihydroxy-6-{[6-(7-hydroxy-4-oxo-4H-chromen-3-yl)-2-(hydroxymethyl)-5-methoxy-2-methyl-3,4-dihydro-2H-1-benzopyran-7-yl]oxy}oxane-2-carboxylic acid
7-hydroxy-3-[7-hydroxy-2-(hydroxymethyl)-5-methoxy-2-methyl-3,4-dihydro-2H-1-benzopyran-6-yl]-4H-chromen-4-one = {[7-hydroxy-6-(7-hydroxy-4-oxo-4H-chromen-3-yl)-5-methoxy-2-methyl-3,4-dihydro-2H-1-benzopyran-2-yl]methoxy}sulfonic acid
5,11-dihydroxy-6,8,19-trioxapentacyclo[10.7.0.0²,⁹.0³,⁷.0¹³,¹⁷]nonadeca-1(12),2(9),10,13(17)-tetraene-16,18-dione = 3,4,5-trihydroxy-6-({5-hydroxy-16,18-dioxo-6,8,19-trioxapentacyclo[10.7.0.0²,⁹.0³,⁷.0¹³,¹⁷]nonadeca-1(12),2(9),10,13(17)-tetraen-11-yl}oxy)oxane-2-carboxylic acid
4,5-dihydroxy-11-methoxy-6,8,19-trioxapentacyclo[10.7.0.0²,⁹.0³,⁷.0¹³,¹⁷]nonadeca-1(12),2(9),10,13(17)-tetraene-16,18-dione = 3,4,5-trihydroxy-6-({5-hydroxy-11-methoxy-16,18-dioxo-6,8,19-trioxapentacyclo[10.7.0.0²,⁹.0³,⁷.0¹³,¹⁷]nonadeca-1(12),2(9),10,13(17)-tetraen-4-yl}oxy)oxane-2-carboxylic acid
4,5-dihydroxy-11-methoxy-6,8,19-trioxapentacyclo[10.7.0.0²,⁹.0³,⁷.0¹³,¹⁷]nonadeca-1(12),2(9),10,13(17)-tetraene-16,18-dione = {5-hydroxy-11-methoxy-16,18-dioxo-6,8,19-trioxapentacyclo[10.7.0.0²,⁹.0³,⁷.0¹³,¹⁷]nonadeca-1(12),2(9),10,13(17)-tetraen-4-yl}oxidanesulfonic acid
5,14-dihydroxy-11-methoxy-6,8,19-trioxapentacyclo[10.7.0.0²,⁹.0³,⁷.0¹³,¹⁷]nonadeca-1(12),2(9),10,13(17)-tetraene-16,18-dione = 3,4,5-trihydroxy-6-({5-hydroxy-11-methoxy-16,18-dioxo-6,8,19-trioxapentacyclo[10.7.0.0²,⁹.0³,⁷.0¹³,¹⁷]nonadeca-1(12),2(9),10,13(17)-tetraen-14-yl}oxy)oxane-2-carboxylic acid
5,14-dihydroxy-11-methoxy-6,8,19-trioxapentacyclo[10.7.0.0²,⁹.0³,⁷.0¹³,¹⁷]nonadeca-1(12),2(9),10,13(17)-tetraene-16,18-dione = {5-hydroxy-11-methoxy-16,18-dioxo-6,8,19-trioxapentacyclo[10.7.0.0²,⁹.0³,⁷.0¹³,¹⁷]nonadeca-1(12),2(9),10,13(17)-tetraen-14-yl}oxidanesulfonic acid
5-hydroxy-8-(hydroxymethyl)-8-methyl-6-(2-methylpropanoyl)-4-phenyl-2H,8H-pyrano[2,3-f]chromen-2-one = 3,4,5-trihydroxy-6-{[8-(hydroxymethyl)-8-methyl-6-(2-methylpropanoyl)-2-oxo-4-phenyl-2H,8H-pyrano[2,3-f]chromen-5-yl]oxy}oxane-2-carboxylic acid
5-hydroxy-4-(2-hydroxyphenyl)-8,8-dimethyl-6-(2-methylpropanoyl)-2H,8H-pyrano[2,3-f]chromen-2-one = 3,4,5-trihydroxy-6-{2-[5-hydroxy-8,8-dimethyl-6-(2-methylpropanoyl)-2-oxo-2H,8H-pyrano[2,3-f]chromen-4-yl]phenoxy}oxane-2-carboxylic acid
5-hydroxy-4-(2-hydroxyphenyl)-8,8-dimethyl-6-(2-methylpropanoyl)-2H,8H-pyrano[2,3-f]chromen-2-one = 3,4,5-trihydroxy-6-{[4-(2-hydroxyphenyl)-8,8-dimethyl-6-(2-methylpropanoyl)-2-oxo-2H,8H-pyrano[2,3-f]chromen-5-yl]oxy}oxane-2-carboxylic acid
5-hydroxy-6-(2-hydroxy-2-methylpropanoyl)-8,8-dimethyl-4-phenyl-2H,8H-pyrano[2,3-f]chromen-2-one = 3,4,5-trihydroxy-6-{[6-(2-hydroxy-2-methylpropanoyl)-8,8-dimethyl-2-oxo-4-phenyl-2H,8H-pyrano[2,3-f]chromen-5-yl]oxy}oxane-2-carboxylic acid
5-hydroxy-4-(4-hydroxyphenyl)-8,8-dimethyl-6-(2-methylpropanoyl)-2H,8H-pyrano[2,3-f]chromen-2-one = 3,4,5-trihydroxy-6-{4-[5-hydroxy-8,8-dimethyl-6-(2-methylpropanoyl)-2-oxo-2H,8H-pyrano[2,3-f]chromen-4-yl]phenoxy}oxane-2-carboxylic acid
5-hydroxy-4-(4-hydroxyphenyl)-8,8-dimethyl-6-(2-methylpropanoyl)-2H,8H-pyrano[2,3-f]chromen-2-one = 3,4,5-trihydroxy-6-{[4-(4-hydroxyphenyl)-8,8-dimethyl-6-(2-methylpropanoyl)-2-oxo-2H,8H-pyrano[2,3-f]chromen-5-yl]oxy}oxane-2-carboxylic acid
8-hydroxy-12,12-dimethyl-9-(2-methylpropanoyl)-6-phenyl-3,11,14-trioxatetracyclo[8.5.0.0²,⁷.0¹³,¹⁵]pentadeca-1,5,7,9-tetraen-4-one = 6-{[12,12-dimethyl-9-(2-methylpropanoyl)-4-oxo-6-phenyl-3,11,14-trioxatetracyclo[8.5.0.0²,⁷.0¹³,¹⁵]pentadeca-1,5,7,9-tetraen-8-yl]oxy}-3,4,5-trihydroxyoxane-2-carboxylic acid
8-hydroxy-12,12-dimethyl-9-(2-methylpropanoyl)-6-phenyl-3,11,14-trioxatetracyclo[8.5.0.0²,⁷.0¹³,¹⁵]pentadeca-1,5,7,9-tetraen-4-one = 2-amino-4-({1-[(carboxymethyl)-C-hydroxycarbonimidoyl]-2-{[5,9-dihydroxy-8,8-dimethyl-6-(2-methylpropanoyl)-2-oxo-4-phenyl-2H,8H,9H,10H-pyrano[2,3-h]chromen-10-yl]sulfanyl}ethyl}-C-hydroxycarbonimidoyl)butanoic acid
8-hydroxy-12,12-dimethyl-9-(2-methylpropanoyl)-6-phenyl-3,11,14-trioxatetracyclo[8.5.0.0²,⁷.0¹³,¹⁵]pentadeca-1,5,7,9-tetraen-4-one = 2-amino-4-({1-[(carboxymethyl)-C-hydroxycarbonimidoyl]-2-{[5,10-dihydroxy-8,8-dimethyl-6-(2-methylpropanoyl)-2-oxo-4-phenyl-2H,8H,9H,10H-pyrano[2,3-h]chromen-9-yl]sulfanyl}ethyl}-C-hydroxycarbonimidoyl)butanoic acid
5-hydroxy-6-(3-hydroxy-2-methylpropanoyl)-8,8-dimethyl-4-phenyl-2H,8H-pyrano[2,3-f]chromen-2-one = 3,4,5-trihydroxy-6-{[6-(3-hydroxy-2-methylpropanoyl)-8,8-dimethyl-2-oxo-4-phenyl-2H,8H-pyrano[2,3-f]chromen-5-yl]oxy}oxane-2-carboxylic acid
5-hydroxy-4-(3-hydroxyphenyl)-8,8-dimethyl-6-(2-methylpropanoyl)-2H,8H-pyrano[2,3-f]chromen-2-one = 3,4,5-trihydroxy-6-{3-[5-hydroxy-8,8-dimethyl-6-(2-methylpropanoyl)-2-oxo-2H,8H-pyrano[2,3-f]chromen-4-yl]phenoxy}oxane-2-carboxylic acid
5-hydroxy-4-(3-hydroxyphenyl)-8,8-dimethyl-6-(2-methylpropanoyl)-2H,8H-pyrano[2,3-f]chromen-2-one = 3,4,5-trihydroxy-6-{[4-(3-hydroxyphenyl)-8,8-dimethyl-6-(2-methylpropanoyl)-2-oxo-2H,8H-pyrano[2,3-f]chromen-5-yl]oxy}oxane-2-carboxylic acid
Mulberrofuran T = 6-(2-{6-[2,4-dihydroxy-3-(3-methylbut-2-en-1-yl)benzoyl]-5-(2,4-dihydroxyphenyl)-3-methylcyclohex-2-en-1-yl}-3-hydroxy-5-[6-hydroxy-7-(3-methylbut-2-en-1-yl)-1-benzofuran-2-yl]phenoxy)-3,4,5-trihydroxyoxane-2-carboxylic acid
Mulberrofuran T = 6-(4-{6-[2,4-dihydroxy-3-(3-methylbut-2-en-1-yl)benzoyl]-5-{2,6-dihydroxy-4-[6-hydroxy-7-(3-methylbut-2-en-1-yl)-1-benzofuran-2-yl]phenyl}-3-methylcyclohex-3-en-1-yl}-3-hydroxyphenoxy)-3,4,5-trihydroxyoxane-2-carboxylic acid
Mulberrofuran T = 6-(2-{6-[2,4-dihydroxy-3-(3-methylbut-2-en-1-yl)benzoyl]-5-{2,6-dihydroxy-4-[6-hydroxy-7-(3-methylbut-2-en-1-yl)-1-benzofuran-2-yl]phenyl}-3-methylcyclohex-3-en-1-yl}-5-hydroxyphenoxy)-3,4,5-trihydroxyoxane-2-carboxylic acid
Mulberrofuran T = 6-[4-(2-{2,6-dihydroxy-4-[6-hydroxy-7-(3-methylbut-2-en-1-yl)-1-benzofuran-2-yl]phenyl}-6-(2,4-dihydroxyphenyl)-4-methylcyclohex-3-ene-1-carbonyl)-3-hydroxy-2-(3-methylbut-2-en-1-yl)phenoxy]-3,4,5-trihydroxyoxane-2-carboxylic acid
Mulberrofuran T = 6-[6-(2-{2,6-dihydroxy-4-[6-hydroxy-7-(3-methylbut-2-en-1-yl)-1-benzofuran-2-yl]phenyl}-6-(2,4-dihydroxyphenyl)-4-methylcyclohex-3-ene-1-carbonyl)-3-hydroxy-2-(3-methylbut-2-en-1-yl)phenoxy]-3,4,5-trihydroxyoxane-2-carboxylic acid
Mulberrofuran T = 6-{[2-(4-{6-[2,4-dihydroxy-3-(3-methylbut-2-en-1-yl)benzoyl]-5-(2,4-dihydroxyphenyl)-3-methylcyclohex-2-en-1-yl}-3,5-dihydroxyphenyl)-7-(3-methylbut-2-en-1-yl)-1-benzofuran-6-yl]oxy}-3,4,5-trihydroxyoxane-2-carboxylic acid
2-{2,6-dihydroxy-4-[6-hydroxy-7-(3-methylbut-2-en-1-yl)-1-benzofuran-2-yl]phenyl}-6-(2,4-dihydroxyphenyl)-4-methylcyclohex-3-ene-1-carboxylic acid = 6-{2-[6-carboxy-5-(2,4-dihydroxyphenyl)-3-methylcyclohex-2-en-1-yl]-3-hydroxy-5-[6-hydroxy-7-(3-methylbut-2-en-1-yl)-1-benzofuran-2-yl]phenoxy}-3,4,5-trihydroxyoxane-2-carboxylic acid
2-{2,6-dihydroxy-4-[6-hydroxy-7-(3-methylbut-2-en-1-yl)-1-benzofuran-2-yl]phenyl}-6-(2,4-dihydroxyphenyl)-4-methylcyclohex-3-ene-1-carboxylic acid = 6-[4-(6-carboxy-5-{2,6-dihydroxy-4-[6-hydroxy-7-(3-methylbut-2-en-1-yl)-1-benzofuran-2-yl]phenyl}-3-methylcyclohex-3-en-1-yl)-3-hydroxyphenoxy]-3,4,5-trihydroxyoxane-2-carboxylic acid
2-{2,6-dihydroxy-4-[6-hydroxy-7-(3-methylbut-2-en-1-yl)-1-benzofuran-2-yl]phenyl}-6-(2,4-dihydroxyphenyl)-4-methylcyclohex-3-ene-1-carboxylic acid = 6-[2-(6-carboxy-5-{2,6-dihydroxy-4-[6-hydroxy-7-(3-methylbut-2-en-1-yl)-1-benzofuran-2-yl]phenyl}-3-methylcyclohex-3-en-1-yl)-5-hydroxyphenoxy]-3,4,5-trihydroxyoxane-2-carboxylic acid
2-{2,6-dihydroxy-4-[6-hydroxy-7-(3-methylbut-2-en-1-yl)-1-benzofuran-2-yl]phenyl}-6-(2,4-dihydroxyphenyl)-4-methylcyclohex-3-ene-1-carboxylic acid = 6-[(2-{4-[6-carboxy-5-(2,4-dihydroxyphenyl)-3-methylcyclohex-2-en-1-yl]-3,5-dihydroxyphenyl}-7-(3-methylbut-2-en-1-yl)-1-benzofuran-6-yl)oxy]-3,4,5-trihydroxyoxane-2-carboxylic acid
2-{2,6-dihydroxy-4-[6-hydroxy-7-(3-methylbut-2-en-1-yl)-1-benzofuran-2-yl]phenyl}-6-(2,4-dihydroxyphenyl)-4-methylcyclohex-3-ene-1-carboxylic acid = 6-(2-{2,6-dihydroxy-4-[6-hydroxy-7-(3-methylbut-2-en-1-yl)-1-benzofuran-2-yl]phenyl}-6-(2,4-dihydroxyphenyl)-4-methylcyclohex-3-ene-1-carbonyloxy)-3,4,5-trihydroxyoxane-2-carboxylic acid
2-{2,6-dihydroxy-4-[6-hydroxy-7-(3-methylbut-2-en-1-yl)-1-benzofuran-2-yl]phenyl}-6-(2,4-dihydroxyphenyl)-4-(hydroxymethyl)cyclohex-3-ene-1-carboxylic acid = 6-{2-[6-carboxy-5-(2,4-dihydroxyphenyl)-3-(hydroxymethyl)cyclohex-2-en-1-yl]-3-hydroxy-5-[6-hydroxy-7-(3-methylbut-2-en-1-yl)-1-benzofuran-2-yl]phenoxy}-3,4,5-trihydroxyoxane-2-carboxylic acid
2-{2,6-dihydroxy-4-[6-hydroxy-7-(3-methylbut-2-en-1-yl)-1-benzofuran-2-yl]phenyl}-6-(2,4-dihydroxyphenyl)-4-(hydroxymethyl)cyclohex-3-ene-1-carboxylic acid = 6-[4-(6-carboxy-5-{2,6-dihydroxy-4-[6-hydroxy-7-(3-methylbut-2-en-1-yl)-1-benzofuran-2-yl]phenyl}-3-(hydroxymethyl)cyclohex-3-en-1-yl)-3-hydroxyphenoxy]-3,4,5-trihydroxyoxane-2-carboxylic acid
2-{2,6-dihydroxy-4-[6-hydroxy-7-(3-methylbut-2-en-1-yl)-1-benzofuran-2-yl]phenyl}-6-(2,4-dihydroxyphenyl)-4-(hydroxymethyl)cyclohex-3-ene-1-carboxylic acid = 6-[2-(6-carboxy-5-{2,6-dihydroxy-4-[6-hydroxy-7-(3-methylbut-2-en-1-yl)-1-benzofuran-2-yl]phenyl}-3-(hydroxymethyl)cyclohex-3-en-1-yl)-5-hydroxyphenoxy]-3,4,5-trihydroxyoxane-2-carboxylic acid
2-{2,6-dihydroxy-4-[6-hydroxy-7-(3-methylbut-2-en-1-yl)-1-benzofuran-2-yl]phenyl}-6-(2,4-dihydroxyphenyl)-4-(hydroxymethyl)cyclohex-3-ene-1-carboxylic acid = 6-[(2-{4-[6-carboxy-5-(2,4-dihydroxyphenyl)-3-(hydroxymethyl)cyclohex-2-en-1-yl]-3,5-dihydroxyphenyl}-7-(3-methylbut-2-en-1-yl)-1-benzofuran-6-yl)oxy]-3,4,5-trihydroxyoxane-2-carboxylic acid
2-{2,6-dihydroxy-4-[6-hydroxy-7-(3-methylbut-2-en-1-yl)-1-benzofuran-2-yl]phenyl}-6-(2,4-dihydroxyphenyl)-4-(hydroxymethyl)cyclohex-3-ene-1-carboxylic acid = 6-(2-{2,6-dihydroxy-4-[6-hydroxy-7-(3-methylbut-2-en-1-yl)-1-benzofuran-2-yl]phenyl}-6-(2,4-dihydroxyphenyl)-4-(hydroxymethyl)cyclohex-3-ene-1-carbonyloxy)-3,4,5-trihydroxyoxane-2-carboxylic acid
2-{2,6-dihydroxy-4-[6-hydroxy-7-(3-methylbut-2-en-1-yl)-1-benzofuran-2-yl]phenyl}-6-(2,4-dihydroxyphenyl)-4-(hydroxymethyl)cyclohex-3-ene-1-carboxylic acid = 2-{2,6-dihydroxy-4-[6-hydroxy-7-(3-methylbut-2-en-1-yl)-1-benzofuran-2-yl]phenyl}-6-(2,4-dihydroxyphenyl)-4-[(sulfooxy)methyl]cyclohex-3-ene-1-carboxylic acid
2-{4-[5,6-dihydroxy-7-(3-methylbut-2-en-1-yl)-1-benzofuran-2-yl]-2,6-dihydroxyphenyl}-6-(2,4-dihydroxyphenyl)-4-methylcyclohex-3-ene-1-carboxylic acid = 6-[(2-{4-[6-carboxy-5-(2,4-dihydroxyphenyl)-3-methylcyclohex-2-en-1-yl]-3,5-dihydroxyphenyl}-6-hydroxy-7-(3-methylbut-2-en-1-yl)-1-benzofuran-5-yl)oxy]-3,4,5-trihydroxyoxane-2-carboxylic acid
2-{4-[5,6-dihydroxy-7-(3-methylbut-2-en-1-yl)-1-benzofuran-2-yl]-2,6-dihydroxyphenyl}-6-(2,4-dihydroxyphenyl)-4-methylcyclohex-3-ene-1-carboxylic acid = 6-{2-[6-carboxy-5-(2,4-dihydroxyphenyl)-3-methylcyclohex-2-en-1-yl]-5-[5,6-dihydroxy-7-(3-methylbut-2-en-1-yl)-1-benzofuran-2-yl]-3-hydroxyphenoxy}-3,4,5-trihydroxyoxane-2-carboxylic acid
2-{4-[5,6-dihydroxy-7-(3-methylbut-2-en-1-yl)-1-benzofuran-2-yl]-2,6-dihydroxyphenyl}-6-(2,4-dihydroxyphenyl)-4-methylcyclohex-3-ene-1-carboxylic acid = 6-[4-(6-carboxy-5-{4-[5,6-dihydroxy-7-(3-methylbut-2-en-1-yl)-1-benzofuran-2-yl]-2,6-dihydroxyphenyl}-3-methylcyclohex-3-en-1-yl)-3-hydroxyphenoxy]-3,4,5-trihydroxyoxane-2-carboxylic acid